Caption: Proposed early steps in the biosynthetic pathway of rishirilide B. RSH-O10a, RSH-O10b. RSH-O3 and galvaquinones A and B are shunt products derived from an unstable polyketo-chain.
Paper: Early Steps in the Biosynthetic Pathway of Rishirilide B. Philipp Schwarzer, et al. Molecules. 2020 Apr;25(8):1955. PMC7221717, F4
Pathway figure: Proposed early steps in the biosynthetic pathway of rishirilide B
